Organism: Sinorhizobium fredii (strain NBRC 101917 / NGR234)

Sub-pathway: CO(2) and NH(3) from urea (urease route)
Step 1 of 1: Urease subunit gamma, gene ureA (NGR_c25050), UniProt C3MGX6, EC 3.5.1.5
  urea + 2 H2O + H(+) = hydrogencarbonate + 2 NH4(+) [RHEA:20557]
  Location: Cytoplasm
  Evidence for the pathway: by sequence model
Step 1 of 1: Urease subunit beta, gene ureB (NGR_c25030), UniProt C3MGX4, EC 3.5.1.5
  urea + 2 H2O + H(+) = hydrogencarbonate + 2 NH4(+) [RHEA:20557]
  Location: Cytoplasm
  Evidence for the pathway: by sequence model
Step 1 of 1: Urease subunit alpha, gene ureC (NGR_c25000), UniProt C3MGI5, EC 3.5.1.5
  urea + 2 H2O + H(+) = hydrogencarbonate + 2 NH4(+) [RHEA:20557]
  Cofactors: Ni cation
  Location: Cytoplasm
  Evidence for the pathway: by sequence model

Pathway: urea degradation (nitrogen metabolism) in Sinorhizobium fredii (strain NBRC 101917 / NGR234).
